MIR3145 (Homo sapiens): relations recorded in Comparative Toxicogenomics Database

MIR3145 is affected by sodium arsenite [PMID 34032870].